Reaction: AH2 + (2E)-hexadecenoyl-CoA = hexadecanoyl-CoA + A
Not balanced or not checked.
Compounds:
- AH2 (MNXM1102421; seedM:cpd11610)
- (2E)-hexadecenoyl-CoA (MNXM1104633; chebi:61526), C37H60N7O17P3S, charge -4, SMILES CCCCCCCCCCCCC/C=C/C(=O)SCCNC(=O)CCNC(=O)[C@H](O)C(C)(C)COP(=O)([O-])OP(=O)([O-])OC[C@H]1O[C@@H](N2C=NC3=C2N=CN=C3N)[C@H](O)[C@@H]1OP(=O)([O-])[O-]
- hexadecanoyl-CoA (MNXM1106160; chebi:57379), C37H62N7O17P3S, charge -4, SMILES CCCCCCCCCCCCCCCC(=O)SCCNC(=O)CCNC(=O)[C@H](O)C(C)(C)COP(=O)([O-])OP(=O)([O-])OC[C@H]1O[C@@H](N2C=NC3=C2N=CN=C3N)[C@H](O)[C@@H]1OP(=O)([O-])[O-]
- A (MNXM35; chebi:13193), H4*, charge 0, SMILES [H][*]([H])([H])[H]

The same reaction in each source database:
- ModelSEED: Palmitoyl-CoA + A = (2E)-Hexadecenoyl-CoA + AH2

Names: R01282

Source identifiers: ModelSEED rxn05956
MetaNetX MNXR135095
